Category: Peptidase S26B
Organism: Homo sapiens
Source: UniProt family, family

Members (3):
1. SEC11A, SEC11B, SEC11C